Sulfinalol hydrochloride (USAN)
KEGG drug D05955

Properties:
* Formula: C20H27NO4S. HCl
* Exact mass: 413.1428
* Mol weight: 413.96

Efficacy:
* Antihypertensive

Cross-references:
* CAS: 63251-39-8
* PubChem: 47207613
* LigandBox: D05955
* NIKKAJI: J245.025I
